Curated chemical-gene interactions, Comparative Toxicogenomics Database
Organism: Homo sapiens

Interactions in context:
- ACSL5 gene SNP affects the susceptibility to the compound (PMID 22919386)
- [the compound results in increased abundance of Polycyclic Aromatic Hydrocarbons] which binds to and results in increased activity of AHR protein (PMID 29726971)
- ALOX5 gene SNP affects the susceptibility to the compound (PMID 22919386)
- EPHX1 gene SNP affects the susceptibility to the compound (PMID 21716162)
- ERCC4 gene SNP affects the susceptibility to the compound (PMID 22102698)
- GCLC gene SNP affects the susceptibility to the compound (PMID 21716162)
- LRP1 gene SNP affects the susceptibility to the compound (PMID 22919386)
- TXNRD2 gene SNP affects the susceptibility to the compound (PMID 21716162)

Effects on cell and tissue processes:
- the compound results in decreased respiratory system process, in Lung (PMID 26435731)

Compound: Petroleum (MeSH D010578)
